ATP8B2
Organism: Homo sapiens

Complexes listed under this subunit:
- ATP8B2-CDC50B P4-ATPase complex: ATP8B2, CDC50B [ComplexPortal; PMID 30509129, 26567335, 14755292, 27458383, 25315773, 20961850]